Reaction: 2 Nitric oxide <=> Nitrogen + Oxygen
KEGG reaction R09996

[Equation]
2 Nitric oxide <=> Nitrogen + Oxygen

[Compounds]
Oxygen (C00007, O2)
Nitric oxide (C00533, NO)
Nitrogen (C00697, N2)

[Substrate-product pairs]
Nitric oxide / Nitrogen (RC03008)

[Pathways]
Nitrogen metabolism (map00910)
Metabolic pathways (map01100)
Microbial metabolism in diverse environments (map01120)

[Orthologs]
nitric oxide dismutase (nod, K27148)

[Comment]
nitric oxide dismutase

[References]
Wu ML et al. A new intra-aerobic metabolism in the nitrite-dependent anaerobic methane-oxidizing bacterium Candidatus 'Methylomirabilis oxyfera'. Biochem Soc Trans 39:243-8 (2011) PMID:21265781
Luesken FA et al. Effect of oxygen on the anaerobic methanotroph 'Candidatus Methylomirabilis oxyfera': kinetic and transcriptional analysis. Environ Microbiol 14:1024-34 (2012) PMID:22221911
